Organism: Homo sapiens

Regulation collected from pathway and interaction resources:
CENPC (Centromere protein C) activates [this complex] [SIGNOR; PMID 20566683]
CENPN (Centromere protein N) activates [this complex] [SIGNOR; PMID 20566683]

Intercellular roles and location: intracellular

Target: CENPA+H2AC4+H2BC11+H4C6
Identifier: complex of P04908_P06899_P49450_P62805